Coalpha-[alpha-(adenin-9-yl)]-Cobeta-adenosylcobamide 5'-phosphate (cpd32631) in ModelSEED biochemistry

formula C68H94CoN21O20P2, charge -2, mass 1646.497; SMILES CC1=C2[N+]3=C(C=C4[N+]5=C(C(C)=C6[N]7[C@@H]8[C@H](CC(N)=O)[C@]6(C)CCC(=O)NC[C@@H](C)OP(=O)([O-])O[C@H]6[C@@H](O)[C@H](O[C@@H]6COP(=O)([O-])[O-])n6c[n+](c9ncnc(N)c96)[Co-3]753([CH2][C@H]3O[C@@H](n5cnc6c(N)ncnc65)[C@H](O)[C@@H]3O)[N+]3=C1[C@@H](CCC(N)=O)[C@](C)(CC(N)=O)[C@]83C)[C@@H](CCC(N)=O)C4(C)C)[C@@H](CCC(N)=O)[C@]2(C)CC(N)=O; InChIKey CBLVWZGLMIKBQV-YWTHVLOYSA-I

MetaCyc CPD-20856

Formed in:
- 7-alpha-D-Ribosyladenine 5'-phosphate + Adenosylcobinamide-GDP <=> H+ + GMP + Coalpha-[alpha-(adenin-9-yl)]-Cobeta-adenosylcobamide 5'-phosphate (rxn43261)
Consumed in:
- H2O + Coalpha-[alpha-(adenin-9-yl)]-Cobeta-adenosylcobamide 5'-phosphate <=> Phosphate + Coalpha-[alpha-(adenin-7-yl)]-Cobeta-adenosylcobamide (rxn41787, EC 3.1.3.73)